Receptor: Ptk2b
Organism: Mus musculus
Protein name: Protein-tyrosine kinase 2-beta

Ligands in cell-cell communication lists:
- Itgb1 (Integrin beta-1): listed by NicheNet v1; predicted
- Mapt (Microtubule-associated protein tau): listed by NicheNet v1; predicted
- Pik3cb (Phosphatidylinositol 4,5-bisphosphate 3-kinase catalytic subunit beta isoform): listed by NicheNet v1; predicted
- Vegfa (Vascular endothelial growth factor A, long form): listed by NicheNet v1; predicted